# Cytochrome c oxidase assembly protein COX15 homolog (COX15, UniProt Q7KZN9)

Organism: Homo sapiens

## Reactions catalysed
Heme O => Heme A